Negative regulation of heterotrimeric GPCR signaling pathway (through G alpha s) ( GPCR signaling (G alpha s, PKA and ERK) )
Source: INOH, through Pathway Commons. Organism: Homo sapiens.
These relations were computed from reaction records, so a cited paper may support only one of the underlying steps. Where INOH names a whole class, such as kinases, every member is listed, tested or not.

Network:
Found in complexes with one another: ADCY1, GNAI1.
Found in complexes with one another: ADCY10, GNAI1.
Found in complexes with one another: ADCY2, GNAI1.
Found in complexes with one another: ADCY3, GNAI1.
Found in complexes with one another: ADCY4, GNAI1.
Found in complexes with one another: ADCY5, GNAI1.
Found in complexes with one another: ADCY6, GNAI1.
Found in complexes with one another: ADCY7, GNAI1.
Found in complexes with one another: ADCY8, GNAI1.
Found in complexes with one another: ADCY9, GNAI1.
Found in complexes with one another: ADCY1, GNAI2.
Found in complexes with one another: ADCY10, GNAI2.
Found in complexes with one another: ADCY2, GNAI2.
Found in complexes with one another: ADCY3, GNAI2.
Found in complexes with one another: ADCY4, GNAI2.
Found in complexes with one another: ADCY5, GNAI2.
Found in complexes with one another: ADCY6, GNAI2.
Found in complexes with one another: ADCY7, GNAI2.
Found in complexes with one another: ADCY8, GNAI2.
Found in complexes with one another: ADCY9, GNAI2.

Genes (12): ADCY1, ADCY10, ADCY2, ADCY3, ADCY4, ADCY5, ADCY6, ADCY7, ADCY8, ADCY9, GNAI1, GNAI2